Curated chemical-gene interactions, Comparative Toxicogenomics Database
Organism: Drosophila melanogaster

The compound results in increased activity of protein:
- TrpA1 (PMID 20797863)

Effects on cell and tissue processes:
- the compound promotes the reaction [N-methylmaleimide results in decreased adult feeding behavior] (PMID 26447139)
- [[citralva co-treated with the compound co-treated with geraniol] results in decreased voltage-gated monoatomic ion channel activity] which results in increased negative regulation of monoatomic ion transmembrane transport, in Photoreceptor Cells, Cells, Cultured (PMID 10600760)
- the compound results in increased olfactory behavior (PMID 20797863)
- GALPHAQ gene mutant form inhibits the reaction [the compound results in increased olfactory behavior] (PMID 20797863)
- NORPA gene mutant form inhibits the reaction [the compound results in increased olfactory behavior] (PMID 20797863)
- ORCO gene mutant form inhibits the reaction [the compound results in increased olfactory behavior] (PMID 20797863)
- SLO gene mutant form inhibits the reaction [the compound results in increased olfactory behavior] (PMID 20797863)
- Tetanus Toxin inhibits the reaction [the compound results in increased olfactory behavior] (PMID 20797863)
- TRPA1 gene mutant form inhibits the reaction [the compound results in increased olfactory behavior] (PMID 20797863)
- the compound results in increased positive regulation of negative chemotaxis (PMID 20797863)
- GALPHAQ gene mutant form inhibits the reaction [the compound results in increased positive regulation of negative chemotaxis] (PMID 20797863)
- NORPA gene mutant form inhibits the reaction [the compound results in increased positive regulation of negative chemotaxis] (PMID 20797863)
- ORCO gene mutant form inhibits the reaction [the compound results in increased positive regulation of negative chemotaxis] (PMID 20797863)
- SLO gene mutant form inhibits the reaction [the compound results in increased positive regulation of negative chemotaxis] (PMID 20797863)
- Tetanus Toxin inhibits the reaction [the compound results in increased positive regulation of negative chemotaxis] (PMID 20797863)
- TRPA1 gene mutant form inhibits the reaction [the compound results in increased positive regulation of negative chemotaxis] (PMID 20797863)
- the compound results in increased positive regulation of neuronal action potential, in Sensilla, Olfactory Receptor Neurons (PMID 20797863)
- GALPHAQ gene mutant form promotes the reaction [the compound results in increased positive regulation of neuronal action potential], in Sensilla, Olfactory Receptor Neurons (PMID 20797863)
- NORPA gene mutant form promotes the reaction [the compound results in increased positive regulation of neuronal action potential], in Sensilla, Olfactory Receptor Neurons (PMID 20797863)
- ORCO gene mutant form inhibits the reaction [the compound results in increased positive regulation of neuronal action potential], in Sensilla, Olfactory Receptor Neurons (PMID 20797863)
- SLO gene mutant form promotes the reaction [the compound results in increased positive regulation of neuronal action potential], in Sensilla, Olfactory Receptor Neurons (PMID 20797863)
- TRPA1 gene mutant form promotes the reaction [the compound results in increased positive regulation of neuronal action potential], in Sensilla, Olfactory Receptor Neurons (PMID 20797863)
- the compound results in decreased positive regulation of positive chemotaxis (PMID 20797863)
- the compound results in decreased positive regulation of response to food (PMID 20797863)
- [citralva co-treated with the compound co-treated with geraniol] results in decreased voltage-gated monoatomic ion channel activity, in Photoreceptor Cells, Cells, Cultured (PMID 10600760)

Compound: citronellal (MeSH C108217)
